Candidate Homo sapiens genes, from OCR of the figure and alias matching: BTK, IRAK4, IRAK2, BCR, LYN, SYK, BLNK, PLCG2, PTEN

Caption: Pivotal signaling pathways in lymphoproliferative diseases. On the left side, TLR signaling is shown. Upon recognition of PAMP (pathogen-associated molecular patterns) by TLR (toll-like receptors), MYD88 is recruited to the cell membrane, binds the serine-threonine kinase IRAK proteins (IL-1R associated kinase), TRAF (tumor necrosis factor receptor-associated factor) and TAK1 (transforming growth factor beta-activated kinase 1) [], which activate the MAPK (mitogen-activated protein kinase) cascade and IKK (inhibitor of the NF-κB kinase). IKK complex is made up of IKKα and IKKβ, with kinasic activity, and the regulatory IKKγ subunit. Once activated, IKK phosphorylates IκB (inhibitor of NF-κB), leading to its ubiquitylation and proteasomal degradation, thereby, the release of the NF-κB (RELA p65–p50 in the classical pathway and RELB-p52 in the alternative pathway). Then, NF-κB subunits translocate into the nucleus and modulate the proliferation and survival of B lymphocytes []. In the middle is shown the BCR signaling. After antigen binding to the B-cell receptor (BCR), the Src kinase LYN is activated, phosphorylating CD79A/B and recruiting SYK (spleen tyrosine kinase) []. LYN and SYK activate by phosphorylation BTK [], and, subsequently, the phospholipase PLCγ2, activating NF-kB pathway, MAPK and PI3K pathways. On the right is shown the CXCR4 signaling. After binding of CXCL12 to the seven domains trans-membrane CXCR4 receptor coupled with trimeric G protein, the Gα subunit dissociates from the Gβ/Gγ dimer and inhibits adenyl cyclase (AC), causing the reduction of intracellular cAMP (cyclic AMP) levels and switching off PKA (protein kinase A). Meanwhile, the Gβ/Gγ dimer actives PI3K, modulating lymphocytes migration, and phospholipase PLC, which acts on PIP2 (phosphatidylinositol 4,5-bisphosphate) releasing IP3 (inositol 1,4,5-trisphosphate), favoring the mobilization of Ca2+ from intracellular stores, and diacylglycerol, promoting the activation of PKC (protein kinase C) and MAPK cascade [].
Paper: From Biology to Treatment of Monoclonal Gammopathies of Neurological Significance. Andrea Visentin, et al. Cancers (Basel). 2022 Mar;14(6):1562. PMC8946535, F1
Pathway figure: From Biology to Treatment of Monoclonal Gammopathies of Neurological Significance
